Schematic representation of the immune cells involved in Mycobacterium tuberculosis infection
Risk of Tuberculosis Reactivation in Patients with Rheumatoid Arthritis, Ankylosing Spondylitis, and Psoriatic Arthritis Receiving Non-Anti-TNF-Targeted Biologics. Fabrizio Cantini, et al. Mediators Inflamm. 2017;2017:8909834. PMC5474286, F1

Schematic representation of the immune cells involved in Mycobacterium tuberculosis infection. Distinct types of T helper (Th) cells as Th1, Th2, Th17, and regulatory T cells (Treg) are present at the site of Mycobacterium tuberculosis (MTb) infection. These cells exert their functions mainly through soluble factors. In particular, Th1 cells producing IFN-γ play an essential role in MTb clearance enhancing the macrophage microbicidal mechanisms through the activation of the iNOS pathway and the induction of phagosomes acidification, maturation, and autophagy. Moreover, tumor necrosis factor- (TNF-) α, produced by antigen presenting cells (APCs) after MTb stimulation, acts synergically with IFN-γ thus contributing to MTb control. APCs produce also interleukin- (IL-) 12 and IL-1β that are essential for resistance to MTb. Moreover, IL-23 produced by APC induces the differentiation of Th17 cells producing IL-17, IL-17F, IL-6, and TNF-α. Th17 cells are associated with MTb protection; however, when Th17 cell responses became pathogenic rather than protective, Th1 cells are induced to stop these dangerous effects. Finally, the role of Th2, Treg, and B-cell subsets in human disease still remains controversial and needs further elucidations.

Possible Homo sapiens genes, matched automatically to the figure's text: APCS, IL1B, CD80, CD28
